MNXR155498: Diacylglycerol acylhydrolase (20:5(5Z,8Z,11Z,14Z,17Z)/18:0)

Reaction: 1,2-Diacyl-sn-glycerol(20:5(5Z,8Z,11Z,14Z,17Z)/18:0) (MNXM1091568) + H2O (WATER) = 1-acylglycerol (20:5(5Z,8Z,11Z,14Z,17Z)) (MNXM1093336) + octadecanoate (MNXM236)
Not balanced or not checked.
Compounds:
- 1,2-Diacyl-sn-glycerol(20:5(5Z,8Z,11Z,14Z,17Z)/18:0) (MNXM1091568; biggM:12dgr205n3180)
- H2O (WATER; mnx:WATER), H2O, charge 0, SMILES [H]O[H]
- 1-acylglycerol (20:5(5Z,8Z,11Z,14Z,17Z)) (MNXM1093336; biggM:mag205n3)
- octadecanoate (MNXM236; chebi:25629), C18H35O2, charge -1, SMILES CCCCCCCCCCCCCCCCCC(=O)[O-]

The same reaction in each source database:
- BiGG DAGAH_EPA_STC_c (Diacylglycerol acylhydrolase (20:5(5Z,8Z,11Z,14Z,17Z)/18:0)): H+ + Octadecanoate (n-C18:0) + 1-acylglycerol (20:5(5Z,8Z,11Z,14Z,17Z)) = H2O H2O + 1,2-Diacyl-sn-glycerol(20:5(5Z,8Z,11Z,14Z,17Z)/18:0)
